ARNT2 (aryl hydrocarbon receptor nuclear translocator 2)
Homo sapiens, CollecTRI

Content: signed transcription factor to target gene interactions collected from curated and text-mined resources

Targets with no sign in the literature, counted as activated by default (3):
- ARNT2 (aryl hydrocarbon receptor nuclear translocator 2): ExTRI; PMID 17826745
- CYP1A1 (cytochrome P450 family 1 subfamily A member 1): ExTRI; PMID 17023418
- SIM1 (SIM bHLH transcription factor 1): ExTRI; PMID 17826745
